MNXR167522: reaction in the MetaNetX namespace

Reaction: N-(acetyl)-sphing-4-enine (MNXM1107513) + 1-hexadecanoyl-2-(5Z,8Z,11Z,14Z-eicosatetraenoyl)-sn-glycero-3-phosphocholine (MNXM13925) = 2-(5Z,8Z,11Z,14Z)-eicosatetraenoyl-sn-glycero-3-phosphocholine (MNXM1369680) + 1-hexadecanoyl-N-(acetyl)-sphing-4-enine (MNXM145586)
Mass and charge balanced.

The same reaction in each source database:
- Rhea 38775: 1-hexadecanoyl-2-(5Z,8Z,11Z,14Z-eicosatetraenoyl)-sn-glycero-3-phosphocholine + N-(acetyl)-sphing-4-enine = 1-hexadecanoyl-N-(acetyl)-sphing-4-enine + 2-(5Z,8Z,11Z,14Z)-eicosatetraenoyl-sn-glycero-3-phosphocholine
